Reaction: H2O + 2,6-Dichloroindophenol + Citral <-> 3,7-Dimethylocta-2,6-dienoic acid + Reduced 2,6-dichlorophenolindophenol (SABIO-RK)

Arabidopsis thaliana: aldehyde oxidase (EC 1.2.3.1), AAO1 (Q7G193). Source: Functional Expression of Two Arabidopsis Aldehyde Oxidases in the Yeast Pichia pastoris (PMID 10739959).
  H2O + Citral + 2,6-Dichloroindophenol => Reduced 2,6-dichlorophenolindophenol + 3,7-Dimethylocta-2,6-dienoic acid; recombinant; pH 7.4, 60 °C; Km(Citral) 2.2e-05 M, Vmax 6.333e-07 mol s^-1 g^-1